Kinase: TLK2 (tousled like kinase 2)
Species: Homo sapiens
Database: PhosphoSitePlus kinase-substrate dataset
Notation: residue and position, then seven residues on each side, with modifiable residues in lower case

Substrates (2):
- ASF1A (anti-silencing function 1A histone chaperone): S192 GWSTSENsLNVMLES (in vitro)
- ASF1B (anti-silencing function 1B histone chaperone): S198 PGLLPENsMDCI___ (in vitro)
